MNXR156915: Mycobactin T exchange

Reaction: a mycobactin (MNXM62700) [side 1] = a mycobactin (MNXM62700) [side 2]
Mass and charge balanced. Transport between compartments.
Compounds:
- a mycobactin (MNXM62700; metacycM:CPD-18345), C38H56N5O10*, charge 0, SMILES [*]CCCCCCCCCC/C=C/C(=O)N(O)CCCCC(NC(=O)C1COC(C2=CC=CC=C2O)=N1)C(=O)OCCC(=O)NC1CCCCN(O)C1=O

The same reaction in each source database:
- BiGG EX_mcbtt_e (Mycobactin T exchange): Mycobactin T [model boundary] = Mycobactin T [extracellular]
